FADD (Homo sapiens): relations recorded in Comparative Toxicogenomics Database
This database curates links between chemicals and genes. Its gene-to-gene pairs are inferred by rule, often only because both genes are linked to the same chemical, so the cited papers may not show a direct effect.

FADD changes the state of ATG5 [PMID 18787411]; BID [PMID 9727491, 9727492, 19720122, 21362627, 23288922]; CASP3 [PMID 9765224, 12482751, 14673001, 15470142, 15572759, 15936998 and 4 more]; CASP6 [PMID 21362627]; CASP7 [PMID 12482751]; CASP8 [PMID 8681376, 9184224, 9311998, 9501089, 10783243, 10894160 and 24 more]; CASP9 [PMID 15572759]; EIF2A [PMID 18787411]; EIF2AK3 [PMID 18787411]; FAS [PMID 18787411]; HSPA5 [PMID 18787411]; LMNA [PMID 12482751]; PARP1 [PMID 12482751, 15572759, 21138480, 21362627]; PTK2 [PMID 16723733, 19720122].
FADD controls expression of ATG5 [PMID 18787411].
FADD has its expression controlled by ESR2 [PMID 19059307]; FAS [PMID 34953944]; MIR27B [PMID 30690568]; NAT10 [PMID 35877022].
FADD has its state changed by ABCB1 [PMID 15861398, 17970047]; ABCG2 [PMID 17970047, 19232821]; AKR1B1 [PMID 17970047, 37257577]; DMGDH [PMID 17970047, 23720494]; EIF2AK3 [PMID 18787411]; HSPA1A [PMID 34523043]; LEP [PMID 10965932, 17970047]; OGA; SELENOP [PMID 17970047, 27989593]; SLC22A4 [PMID 17970047, 37453608]; SLC22A5 [PMID 17970047, 37453608]; SLC29A4 [PMID 17970047, 37453608]; SLC7A11 [PMID 17970047, 28070112]; SLC9A1 [PMID 17970047]; TUBA4A [PMID 17970047, 28478440].
FADD is affected by (-)-epigallocatechin 3-gallate [PMID 22079256]; (S)-naringenin [PMID 36235125]; 17beta-estradiol [PMID 22574217, 36460128]; 2,2',4,4'-Tetrabromodiphenyl ether [PMID 27589474]; 2-methylcholine [PMID 21179406]; 5,7-dihydroxy-4'-methoxyflavone [PMID 36740148]; 5-aminolevulinic acid [PMID 21138480]; 5-fluorouracil [PMID 34151400]; Aloe emodin [PMID 19928967]; Arsenic Trioxide [PMID 34953944]; Beta-Solamarine [PMID 17619073]; Copper [PMID 30911355]; Delta(9)-tetrahydrocannabinol [PMID 29691375]; Destruxin B [PMID 23751424]; N(alpha)-methyl-L-tryptophan [PMID 23788630]; N,N,N',N'-tetrakis(2-pyridylmethyl)ethylenediamine [PMID 12756304]; PCB138 [PMID 21703328]; Panduratin A [PMID 16497706]; Resveratrol [PMID 12902349, 19561642, 23452621, 24299158]; S-allylcysteine [PMID 31067004]; SB 203580 [PMID 31067004]; Selenium [PMID 17970047, 27920530]; Suillin [PMID 19616521]; Tomentosin [PMID 35988885]; actinomycin D [PMID 16001973].
FADD is affected by adenosine [PMID 17303086]; aflatoxin B1 [PMID 30157460]; all-trans-acitretin [PMID 18624760]; all-trans-retinoic acid [PMID 20349282]; anthra[1,9-cd]pyrazol-6(2H)-one [PMID 16450001, 21138480, 23285096]; atrazine [PMID 22378314]; benzo[a]pyrene [PMID 27901495]; benzo[a]pyrene diol epoxide I [PMID 20382639]; bis(2-chloroethyl) sulfide [PMID 19748996]; bisphenol A [PMID 21277958, 25181051, 36235125, 36982678]; cadmium sulfide [PMID 27866839]; caffeine [PMID 35688186]; cannabidiol [PMID 33244087]; casticin [PMID 27862857, 29098808]; celecoxib [PMID 15197583]; chelator [PMID 30911355]; copper(II) sulfate [PMID 19549813]; coumarin [PMID 35688186]; curcumin [PMID 23452621]; cyclosporin A [PMID 20106945]; diazinon [PMID 27920530]; dioscin [PMID 22334414, 29990575, 33359023]; dioxygen [PMID 23452621]; dipyridamole [PMID 17303086]; doxorubicin [PMID 16001973, 16705698, 17970047].
FADD is affected by endosulfan [PMID 26722802, 29391264]; enzyme inhibitor [PMID 23301498]; ferrosoferric oxide [PMID 30098274]; formaldehyde [PMID 20655997]; genistein [PMID 23452621, 24299158]; hydroquinone [PMID 15452088]; imatinib methanesulfonate [PMID 19208803]; iron dichloride [PMID 35984750]; ivermectin [PMID 32959892]; leflunomide [PMID 28988120]; magnesium oxide [PMID 27920530]; morin [PMID 28689916]; motexafin gadolinium [PMID 16357179]; naringin [PMID 22847135]; nystatin [PMID 12902349]; o-anisidine [PMID 28089782]; obeticholic acid [PMID 27939613]; ochratoxin A [PMID 17316727, 30763683]; osthole [PMID 29319219]; ouabain [PMID 31436044]; ozone [PMID 23033980]; paclitaxel [PMID 16450001, 18058816]; paracetamol [PMID 21420995]; paraquat [PMID 18836921]; polycyclic arene [PMID 30753342].
FADD is affected by potassium chromate [PMID 22079256]; propylparaben [PMID 24481588]; pyrethrins [PMID 35321623]; quercetin [PMID 17876056, 20361964, 24299158, 30152185, 36982678]; raloxifene hydrochloride [PMID 19059307]; silver molecular entity [PMID 29703973]; sodium arsenite [PMID 12016162, 16421179, 20946910, 32506763, 34953944]; sorafenib [PMID 18787411]; sunitinib [PMID 31533062]; syringic acid [PMID 34523043]; tamoxifen [PMID 16450001, 19059307]; temozolomide [PMID 31758290]; titanium dioxide [PMID 19695317, 30098274]; vorinostat [PMID 18787411]; zinc acetate [PMID 16357179]; zoledronic acid [PMID 20349282].
FADD is in a complex with CASP8 [PMID 9501089, 11717445, 14681455, 15383280, 15746428, 18635548 and 4 more]; FAS [PMID 9501089, 11717445, 15383280, 16200196, 18635548]; TNFRSF10B.